A KEGG ortholog group

Functional classification:
  KEGG Orthology (KO) > Brite Hierarchies > Protein families: genetic information processing > Chromosome and associated proteins
  Chromosome and associated proteins > Eukaryotic type > Centrosome formation proteins > Pericentriolar materials (PCM) > Other PCM proteins

Name of this ortholog: ornithine decarboxylase antizyme 1
KEGG ortholog K16548
Symbol: OAZ1

Genes in model organisms:
  Homo sapiens (human): OAZ1
  Mus musculus (house mouse): Oaz1
  Drosophila melanogaster (fruit fly): Oda
  Caenorhabditis elegans (nematode): oaz-1
  Rattus norvegicus (rat): Oaz1
  Danio rerio (zebrafish): oaz1a, oaz1b

Cross-references:
  GO: 0008073

References:
  Mitchell JL et al. Feedback repression of polyamine transport is mediated by antizyme in mammalian tissue-culture cells. Biochem J 299 ( Pt 1):19-22 (1994) PMID:8166639
